Regulon: TunR regulon
Species: Desulfovibrio desulfuricans G20
Database: RegPrecise 3
Biological process: Tungsten homeostasis; Molybdenum homeostasis
Effector: Molybdate; Tungsten
Regulator family: TunR
Regulator locus tag: Dde_3517
Regulog: TunR - Desulfovibrionales
Regulator type: Transcription factor
Regulation mode: activator
Size: 7 genes in 3 operons
Method: comparative genomics reconstruction; positions are relative to the first gene's start codon

Regulated operons:
Operon modA-modB-modC
  Site: TTGTCACGATTTTCAGGACATTCGTGACCG at -120 (score 6.7)
  modA (Dde_3518): Molybdenum ABC transporter, periplasmic molybdenum-binding protein ModA (TC 3.A.1.8.1)
  modB (Dde_3519): Molybdenum transport system permease protein ModB (TC 3.A.1.8.1)
  modC (Dde_3520): Molybdenum transport ATP-binding protein ModC (TC 3.A.1.8.1)
Operon modA-modB-Dde_0153
  Site: CTGTCACGCATTTTATTTTTTTCGTGACCG at -134 (score 6.5)
  modA (Dde_0155): ABC-type molybdate transport system, periplasmic component
  modB (Dde_0154): ABC-type molybdate transport system, permease component
  Dde_0153: hypothetical protein
Operon TunR
  Site: CGGTCACGAATGTCCTGAAAATCGTGACAA at -51 (score 6.7)
  TunR (Dde_3517): XerD family transcriptional regulator
